Predations of chronic heart failure (CHF) on the O2 transport pathway
Muscle oxygen transport and utilization in heart failure: implications for exercise (in)tolerance. David C. Poole, et al. Am J Physiol Heart Circ Physiol. 2012 Mar 1;302(5):H1050-H1063. PMC3311454, F1

Predations of chronic heart failure (CHF) on the O2 transport pathway. Although a dysfunctional heart and impaired ability to generate cardiac output are the core events, CHF is a multiorgan disease affecting all steps in the O2 transport pathway. CHF-induced lung dysfunction redistributes blood flow (Q̇) to the respiratory muscles via locomotory muscle vasoconstriction; there may be systemic anemia, systemic vasoconstriction, and elevated left ventricular (LV) end-diastolic pressures (LVEDPs) as well as a plethora of structural and functional adaptations (increased vasoconstriction, impaired vasodilation, and muscle pump) that compromise skeletal muscle perfusional and diffusional O2 transport. V̇A, alveolar ventilation; V̇E, expired ventilation; SNS, sympathetic nervous system; Q̇o2, whole body oxygen delivery (cardiac output × arterial O2 content); V̇o2, oxygen uptake; NO, nitric oxide; iNOS, inducible NO synthase; ROS, reactive oxygen species; SOD, superoxide dismutase; GPX, glutathione peroxidase. See text for more details.
